Wnt signaling pathway and pluripotency
Organism: Bos taurus. WikiPathways WP1010.
This pathway was inferred from Homo sapiens pathway WP399 with a 99.0% conversion rate.
Classified as: pluripotent stem cell; Wnt signaling, canonical pathway; Wnt signaling pathway

This pathway was adapted from several resources and is designed to provide a theoretical frame-work for examining Wnt signaling and interacting components in the context of embryonic stem-cell pluripotency and self-renewal.

A central organizing theme of this pathway are known drug targets which promote self-renewal or pluripotency (BIO and IQ-1) 
and implicated upstream regulators of the core pluripotency transcriptional components (e.g. Nanog).  It should be noted 
that it is unclear whether all the depicted components participate in this pathway in human embryonic stem cells. 
Interactions and object/gene groups for the pathway exist for the majority of components.

Steps of the pathway:
- LRRK2 stimulates MAP2K4 (PMID 22539006)
- MAP2K4 stimulates (MAPK10, MAPK9)
- (MAPK10, MAPK9) stimulates [Apoptosis]
- (WNT3A, WNT10B, WNT2B, WNT16, WNT2, WNT9B, WNT5A, WNT1, WNT6, WNT11, WNT3, WNT7A, WNT4, WNT10A, WNT7B, WNT5B) leads to (FZD8, FZD10, FZD2, FZD4, FZD9, FZD6, FZD7, FZD3, FZD5, FZD1)
- (FZD8, FZD10, FZD2, FZD4, FZD9, FZD6, FZD7, FZD3, FZD5, FZD1) leads to PRKCI:PRKCA:PRKCQ:PRKCB:PRKD1:PRKCZ:PRKCG:PRKCE:PRKCH:PRKCD complex (dashed line)
- (FZD8, FZD10, FZD2, FZD4, FZD9, FZD6, FZD7, FZD3, FZD5, FZD1) leads to (DVL2, DVL1, DVL3) (dashed line)
- (DVL2, DVL1, DVL3) leads to Cytoskeleton (dashed line)
- (DVL2, DVL1, DVL3) stimulates RACGAP1:RHOA complex
- (DVL2, DVL1, DVL3) leads to (PPP2R5E, PPP2R5C) (dashed line)
- (DVL2, DVL1, DVL3) leads to FRAT1 (dashed line)
- (DVL2, DVL1, DVL3) inhibits (AXIN2, AXIN1)
- RACGAP1:RHOA complex stimulates (MAPK10, MAPK9)
- (PPP2R5E, PPP2R5C) inhibits (AXIN2, AXIN1)
- (AXIN2, AXIN1) <-> APC:GSK3B complex (inhibited by FRAT1)
- (LRP6, LDLR, LRP5) leads to (DVL2, DVL1, DVL3) (dashed line)
- BIO inhibits APC:GSK3B complex
- TR: Transcriptional Regulation leads to Promotes Differentiation
- CSNK1E leads to (AXIN2, AXIN1) (dashed line)
- MAP3K7 leads to NLK {P}
- NLK {P} inhibits TCF7:TCFL2 (TCF7L2):LEF1:TCF7L1 complex
- TCF7:TCFL2 (TCF7L2):LEF1:TCF7L1 complex inhibits NANOG (this step inhibits ESRRB)
- FBXW2:PAFAH1B1 complex leads to CTNNB1 {P}
- CTNNB1 {P} leads to CTNNB1 {Ub}
- CTNNB1 {Ub} leads to [26S Proteasome Degradation]
- CTNNB1 leads to CTNNB1 {P} (with APC:GSK3B complex)
- CTNNB1 leads to TCF7:TCFL2 (TCF7L2):LEF1:TCF7L1 complex
- (CTBP1, Groucho, CTBP2) inhibits TCF7:TCFL2 (TCF7L2):LEF1:TCF7L1 complex
- TP53 inhibits NANOG
- FOXD3 leads to NANOG
- CTNND1 inhibits MGC155143 (ZBTB33)
- MGC155143 (ZBTB33) inhibits MMP7:JUN:PLAU:PPARD:MYC:CCND1:FOSL1:CCND3:CD44:CCND2 complex
- MGC155143 (ZBTB33) leads to WNT11
- MMP7:JUN:PLAU:PPARD:MYC:CCND1:FOSL1:CCND3:CD44:CCND2 complex leads to Differentiation
- ESRRB leads to POU5F1 (PMID 18957414)
- SOX2:POU5F1 complex -- NANOG
- SOX2:POU5F1 complex leads to NANOG
- SOX2:POU5F1 complex leads to Pluripotency
- CREBBP -- TCF7:TCFL2 (TCF7L2):LEF1:TCF7L1 complex
- CREBBP leads to SOX2
- PP2A leads to NKD1
- PP2A leads to EP300
- EP300 -- TCF7:TCFL2 (TCF7L2):LEF1:TCF7L1 complex (also taking part, side not shown in the drawing: NFYA)
- EP300 leads to MMP7:JUN:PLAU:PPARD:MYC:CCND1:FOSL1:CCND3:CD44:CCND2 complex
- IQ-1 inhibits PPP2R3A

Gene products (101): FZD8, APC, CTBP1, MMP7, DVL2, CTNNB1, WNT3A, JUN, FZD10, NFYA, PRKCI, ESRRB, WNT10B, PLAU, WNT2B, CREBBP, PPP2CA, PPP2CB, TCF7, TCF7L2, PRKCA, LEF1, SOX2, ZBTB33, RACGAP1, MAPK10, FZD2, WNT16, WNT2, WNT9B, WNT5A, PPP2R1A, TCF7L1, PPARD, EP300, PRKCQ, FBXW2, NLK, PPM1J, WNT1, PRKCB, PRKD1, FOXD3, MYC, WNT6, DVL1, PAFAH1B1, MAP2K4, WNT11, TP53, CCND1, WNT3, PPP2R2B, MAPK9, PPP2R3B, POU5F1, WNT7A, CTBP2, PPP2R1B, PPP2R5E, PRKCZ, LRP6, FZD4, DVL3, PRKCG, FOSL1, AXIN2, FZD9, RHOA, FZD6, NKD1, FZD7, NKD2, FRAT1, AXIN1, NANOG, PPP2R5C, GSK3B, WNT4, PPP2R2A, CSNK1E, PPP2R2C, FZD3, CTNND1, WNT10A, LDLR, MAP3K7, PRKCE, FZD5, CCND3, PPP2R3A, PRKCH, CD44, WNT7B, WNT5B, FZD1, PRKCD, PTPA, LRP5, CCND2, LRRK2

Small molecules: IQ-1 (CAS 331001-62-8), BIO (PubChem-compound 5287844)

Linked pathways: 26S Proteasome Degradation; Apoptosis
Diagram labels: Protein Kinase C; Frizzled Ligands; Recruitment to Unknown Ubiquitin Conjugating Enzyme; Phosphorylated beta-catenin; Stabilized beta-catenin; Ubiquitin Tagged beta-catenin; Nucleus
Notes on components:
- WNT11: Non-canonical Wnt signaling enhances differentiation of human circulating progenitor cells to cardiomyogenic cells. PMID: 15701629
Literature for components:
- IQ-1: PMID 17372190
- BIO: PMID 16881513
References:
- Miyabayashi T et al. (2007) Wnt/beta-catenin/CBP signaling maintains long-term murine embryonic stem cell pluripotency. Proc Natl Acad Sci U S A. PMID 17372190
- Zhang X et al. . PMID 18957414
- Yi F et al. (2008) Tcf3 functions as a steady-state limiter of transcriptional programs of mouse embryonic stem cell self-renewal. Stem Cells. PMID 18483421
- Kegg version of this pathway http://www.genome.jp/kegg/pathway/hsa/hsa04310.html.
- Pereira L et al. (2006) Repression of Nanog gene transcription by Tcf3 limits embryonic stem cell self-renewal. Mol Cell Biol. PMID 16894029
- Sato N et al. (2006) Manipulation of self-renewal in human embryonic stem cells through a novel pharmacological GSK-3 inhibitor. Methods Mol Biol. PMID 16881513
- Chen CY et al. (2012) (G2019S) LRRK2 activates MKK4-JNK pathway and causes degeneration of SN dopaminergic neurons in a transgenic mouse model of PD. Cell Death Differ. PMID 22539006